# NADPH-dependent aldose reductase GRE3 (GRE3, YHR104W, UniProt P38715); also called Genes de respuesta a estres protein 3, NADPH-dependent aldo-keto reductase GRE3, NADPH-dependent methylglyoxal reductase GRE3, Xylose reductase

Organism: Saccharomyces cerevisiae S288C
EC: 1.1.1.21, 1.1.1.430, 1.1.1.431
Location: Cytoplasm. Nucleus
General function: Involved in oxidoreductase activity
Specific function: Reduces the cytotoxic compound methylglyoxal (MG) to (R)-lactaldehyde similar to GRE2. MG is synthesized via a bypath of glycolysis from dihydroxyacetone phosphate and is believed to play a role in cell cycle regulation and stress adaptation. In pentose-fermenting yeasts, aldose reductase catalyzes the reduction of xylose into xylitol. The purified enzyme catalyzes this reaction, but the inability of S.cerevisiae to grow on xylose as sole carbon source indicates that the physiological function is more likely methylglyoxal reduction

## Reactions
aldehydo-D-Xylose + NADP => D-Xylitol + NADPH + hydron
D-glyceraldehyde + NADPH + hydron => NADP + Glycerol
L-Arabinose + NADPH + hydron => NADP + L-arabinitol
D-Glucose + NADPH + hydron => NADP + D-glucitol
Pyruvaldehyde + NADPH + hydron => NADP + Lactaldehyde
aldehydo-D-Xylose + NADPH + hydron => NADP + Xylitol

## Pathways
Pyruvate metabolism (PW002447); xylitol degradation (PW002433); Fructose and mannose metabolism (ec00051); Galactose metabolism (ec00052); Glycerolipid metabolism (ec00561); Pentose and glucuronate interconversions (ec00040); Pyruvate metabolism (ec00620)

## Metabolites
D-Lactaldehyde; Lactaldehyde; Pyruvaldehyde; Glycerol; D-Glucose; D-Xylitol; NADPH; NADP; D-glyceraldehyde; L-arabinitol; D-glucitol; Xylitol; aldehydo-D-Xylose; hydron; L-Arabinose

## Gene Ontology
Function: catalytic activity; oxidoreductase activity
Process: metabolic process; oxidation reduction

## References
PMID 8091229, PMID 10407268, PMID 11525399, PMID 11722921, PMID 9730277, PMID 14562095, PMID 14562106, PMID 18407956